Relations of Homo sapiens FBXL20 in Comparative Toxicogenomics Database, through Pathway Commons
This database curates links between chemicals and genes. Its gene-to-gene pairs are inferred by rule, often only because both genes are linked to the same chemical, so the cited papers may not show a direct effect.

FBXL20 has its expression controlled by NOG [PMID 27188386].
FBXL20 has its state changed by AQP7 [PMID 11972053, 32406909]; AQP9 [PMID 11972053, 19341753, 32406909]; AS3MT [PMID 28537708, 32406909]; CTSL [PMID 23968587, 32406909]; GSTO1 [PMID 16930657, 32406909]; PNP [PMID 12928150, 19248796, 32406909]; SLCO1B1 [PMID 16479312, 32406909].
FBXL20 is affected by 17beta-estradiol [PMID 31614463]; 5-aza-2'-deoxycytidine [PMID 23300844]; CGP 52608 [PMID 28238834]; Delta(9)-tetrahydrocannabinol [PMID 29691375]; Lactic Acid [PMID 30851411]; Resveratrol [PMID 23557933]; Vincristine [PMID 23649840]; aflatoxin B1 [PMID 27153756, 30157460]; arsenite(3-) [PMID 32406909]; avobenzone [PMID 31016361]; benzo[a]pyrene [PMID 15034205, 20106945, 21632981, 30157460]; benzo[e]pyrene [PMID 30157460]; bisphenol A [PMID 29275510, 33376534]; butanal [PMID 26079696]; cadmium atom [PMID 23369406, 35301059]; caffeine [PMID 35688186]; cisplatin [PMID 23300844, 27594783]; cobalt dichloride [PMID 19320972]; cylindrospermopsin [PMID 24921660]; dorsomorphin [PMID 27188386]; doxorubicin [PMID 29803840]; leflunomide [PMID 28988120]; methapyrilene [PMID 30157460]; methyl methanesulfonate [PMID 23649840]; methylmercury chloride [PMID 23103053, 28001369].
FBXL20 is affected by ozone [PMID 35430440]; paracetamol [PMID 21420995]; phenylmercury acetate [PMID 26272509, 27188386]; resorcinol [PMID 22623647]; sodium arsenite [PMID 34032870]; testosterone undecanoate [PMID 19074003]; trichostatin A [PMID 24935251]; urethane [PMID 28818685]; valproic acid [PMID 23179753, 24383497, 25979313, 26272509, 27188386, 28001369]; vorinostat [PMID 27188386].
FBXL20 is in a complex with G3BP1; RORA.